hsa-miR-92b-5p
Organism: Homo sapiens
Identifier: MIMAT0004792

Regulation collected from pathway and interaction resources:
EGR1 (Early growth response protein 1) regulates transcription of hsa-miR-92b-5p [TransmiR; PMID 20811575]
MEF2A (Myocyte-specific enhancer factor 2A) regulates transcription of hsa-miR-92b-5p [TransmiR; PMID 22899845]
MITF (Microphthalmia-associated transcription factor) regulates transcription of hsa-miR-92b-5p [TransmiR; PMID 19056895]
MYCN (N-myc proto-oncogene protein) induces transcription of hsa-miR-92b-5p [TransmiR; PMID 27167114]